The Potential of 11C-acetate PET for Monitoring the Fatty Acid Synthesis Pathway in Tumors
The Potential of 11C-acetate PET for Monitoring the Fatty Acid Synthesis Pathway in Tumors. Laura M. DeFord-Watts, et al. Curr Pharm Biotechnol. ;14(3):300-312. PMC3837380, F1

Glucose is transported into the cell, phosphorylated and converted to pyruvate through glycolysis. The pyruvate that is not converted to lactate is metabolized into acetyl-CoA in the mitochondria, which is processed in the TCA cycle to yield citrate. Citrate is shunted into the cytoplasm where it is converted to acetyl-CoA by ATP-citrate lyase (ACL). The resulting acetyl-CoA is carboxylated to malonyl-CoA by acetyl-CoA carboxylase (ACC). Then, acetyl-CoA (1 molecule) and malonyl-CoA (7 molecules) are condensed, dehydrated, reduced, and hydrolyzed by the seven domains of fatty acid synthase (FASN) [malonyl/acetyl-transferase (MAT), ketoacyl synthase (KS), b-ketoacyl reductase (KR), b-hydroxyacyl dehydratase (DH), enoyl reductase (ER), acyl carrier protein (ACP), and thioesterase (TE)] to synthesize the fatty acid palmitate. Palmitate can then be utilized for multiple cellular processes, including membrane synthesis.
